Organism: Shigella flexneri

Member: L-rhamnose mutarotase, gene rhaM (SF3978), UniProt Q83IU5, EC 5.1.3.32
  alpha-L-rhamnose = beta-L-rhamnose [RHEA:25584]
  Location: Cytoplasm
  Evidence for the pathway: by sequence model

Pathway: L-rhamnose metabolism (carbohydrate metabolism) in Shigella flexneri.
